coro1a (ZFIN:ZDB-GENE-030131-9512)
GO-CAM causal activity model. Organism: Danio rerio.

Annotated activities:
- coro1a acts causally upstream of or within central nervous system projection neuron axonogenesis [mutant phenotype: PMID 22566537]
- coro1a acts causally upstream of or within brain development [mutant phenotype: PMID 22566537]
- coro1a acts causally upstream of or within eye development [mutant phenotype: PMID 22566537]